Enpp7 (MGI:MGI:3027917)
Organism: Mus musculus
Type: Gene Ontology causal activity model

Annotated activities:
- Enpp7 acts causally upstream of or within sphingomyelin catabolic process [sequence orthology: PMID 12885774]
- Enpp7 has not nucleotidase activity [sequence orthology: PMID 12885774]
- Enpp7 has sphingomyelin phosphodiesterase activity [sequence orthology: PMID 12885774]